Organism: Homo sapiens

Regulation collected from pathway and interaction resources:
1. ACVR1 (Activin receptor type-1) acts on [this gene product] [HPRD, PhosphoPoint; PMID 15761153]
2. TGFBR1 (TGF-beta receptor type-1) acts on [this gene product] [HPRD, PhosphoPoint; PMID 15761153]

Intercellular roles and location: intracellular

Target: RAB33B
Identifier: Q9H082
Protein name: Ras-related protein Rab-33B